COP1
Type: protein
Organism: Homo sapiens
Identifier: Q8NHY2
Protein name: E3 ubiquitin-protein ligase COP1

Curated causal relations that act on it:
MLF1 (Myeloid leukemia factor 1) up-regulates COP1 (indirect).
  Evidence (PMID 15861129; Homo sapiens): As downstream elements of mlf1 leading to cell growth arrest due to p53 accumulation, we identified two factors, csn3, the third component of the cop9 signalosome (csn), and cop1, a recently characterized e3 ubiquitin ligase for p53

TRIB3 (Tribbles homolog 3) up-regulates the activity of COP1 by binding.
  Evidence (PMID 16794074; Homo sapiens, HEK-293 cell): TRB3 appears to inhibit ACC activity by functioning as an adaptor for COP1. Taken together, these results suggest that TRB3 may promote loss of fat by mediating the COP1-dependent ubiquitination and inactivation of ACC. Taking these results together, we propose that TRB3 may protect against diet-induced obesity by stimulating fatty acid oxidation in adipose during fasting through the COP1-mediated ubiquitination and degradation of ACC (Fig. 4D).

Ub:E2 (complex: E2 conjugating enzyme, Ubiquitin) up-regulates the activity of COP1 by ubiquitination.
  Evidence (PMID 34199813; Homo sapiens): The ubiquitination process is mediated sequentially by three classes of enzymes consisting of a Ub-activating enzyme E1, a Ub-conjugating enzyme E2, and a Ub ligase E3. Ub is first activated by E1 in an adenosine 5′-triphosphate (ATP)-dependent manner t

MTA1 (Metastasis-associated protein MTA1) destabilizes COP1 by binding.
  Evidence (PMID 19805145; Homo sapiens, U2-OS cell): MTA1 destabilizes COP1 by promoting its autoubiquitination. in addition to polyubiquitination of its substrates, COP1 also catalyzes its autoubiquitination for degradation as a part of an autoregulatory mechanism

ATM (Serine-protein kinase ATM) down-regulates COP1 by phosphorylation at Ser387 (SDDSRTAsQLDEFQE).
  Evidence (PMID 16931761; Homo sapiens): Atm engages autodegradation of the e3 ubiquitin ligase cop1 after dna damage. We observed that in response to dna damage, atm phosphorylated cop1 on ser(387) and stimulated a rapid autodegradation mechanism

COP1 (E3 ubiquitin-protein ligase COP1) destabilizes COP1 by polyubiquitination.
  Evidence (PMID 19805145; Homo sapiens, U2-OS cell): MTA1 destabilizes COP1 by promoting its autoubiquitination. in addition to polyubiquitination of its substrates, COP1 also catalyzes its autoubiquitination for degradation as a part of an autoregulatory mechanism